Urea cycle pathway and arginine deiminase
Recombinant Human Arginase Toxicity in Mice Is Reduced by Citrulline Supplementation. Jeremy P Mauldin, et al. Transl Oncol. 2012 Feb;5(1):26-31. PMC3281408, F1

Urea cycle pathway and arginine deiminase. ADI indicates arginine deiminase; ASL, argininosuccinate lyase; ARGase, arginase. Tumors often lack ASS. Normal tissues frequently lack OTC. ADI is from microbial source. ARGase are intracellular enzymes of liver and other organs.

Text mining of the figure suggests these Homo sapiens genes: ASL, ASS1, PLXNA2
